beta-Alanine
Mus musculus, Comparative Toxicogenomics Database, MeSH D015091

Effects on cell and tissue processes:
- [Diquat affects amino acid metabolic process] which results in decreased abundance of beta-Alanine, in Kidney (PMID 36851058)
- [[Glucose co-treated with imeglimin] affects amino acid metabolic process] which results in increased abundance of beta-Alanine, in Islets of Langerhans (PMID 40638403)
- [[Vehicle Emissions results in increased abundance of Particulate Matter] which affects amino acid metabolic process] which results in increased abundance of beta-Alanine, in Myocytes, Cardiac, Cell Line (PMID 36246901)
